SUPT6H (suppressor of Ty 6 homolog (S. cerevisiae))
Signalling relations curated in SPIKE. Organism: Homo sapiens.

- Interacts with: YWHAZ [PMID 15161933]; ERBB2 [PMID 16273093]